Organism: Francisella tularensis subsp. tularensis (strain SCHU S4 / Schu 4)

Member: 3-demethoxyubiquinol 3-hydroxylase, gene coq7 (FTT_0537), UniProt Q5NHC6, EC 1.14.99.60
  a 5-methoxy-2-methyl-3-(all-trans-polyprenyl)benzene-1,4-diol + AH2 + O2 = a 3-demethylubiquinol + A + H2O [RHEA:50908]
  Cofactors: Fe cation
  Location: Cell membrane; Peripheral membrane protein
  Evidence for the pathway: by sequence model
Member: 4-hydroxybenzoate octaprenyltransferase, gene ubiA (FTT_0856c), UniProt Q5NGI4, EC 2.5.1.39
  all-trans-octaprenyl diphosphate + 4-hydroxybenzoate = 4-hydroxy-3-(all-trans-octaprenyl)benzoate + diphosphate [RHEA:27782]
  Cofactors: Mg(2+)
  Location: Cell inner membrane; Multi-pass membrane protein
  Function: Catalyzes the prenylation of para-hydroxybenzoate (PHB) with an all-trans polyprenyl group. Mediates the second step in the final reaction sequence of ubiquinone-8 (UQ-8) biosynthesis, which is the condensation of the polyisoprenoid side chain with PHB, generating the first membrane-bound Q intermediate 3-octaprenyl-4-hydroxybenzoate.
  Evidence for the pathway: by sequence model
Member: Ubiquinone/menaquinone biosynthesis C-methyltransferase UbiE, gene ubiE (FTT_1296), UniProt Q5NFE1, EC 2.1.1.163, 2.1.1.201
  a 2-demethylmenaquinol + S-adenosyl-L-methionine = a menaquinol + S-adenosyl-L-homocysteine + H(+) [RHEA:42640]
  a 2-methoxy-6-(all-trans-polyprenyl)benzene-1,4-diol + S-adenosyl-L-methionine = a 5-methoxy-2-methyl-3-(all-trans-polyprenyl)benzene-1,4-diol + S-adenosyl-L-homocysteine + H(+) [RHEA:28286]
  Function: Methyltransferase required for the conversion of demethylmenaquinol (DMKH2) to menaquinol (MKH2) and the conversion of 2-polyprenyl-6-methoxy-1,4-benzoquinol (DDMQH2) to 2-polyprenyl-3-methyl-6-methoxy-1,4-benzoquinol (DMQH2).
  Evidence for the pathway: by sequence model

Pathway: ubiquinone biosynthesis (cofactor biosynthesis) in Francisella tularensis subsp. tularensis (strain SCHU S4 / Schu 4).
